Natural Metabolites as Modulators of Sensing and Signaling Mechanisms: Unlocking Anti-Ovarian Cancer Potential
Natural Metabolites as Modulators of Sensing and Signaling Mechanisms: Unlocking Anti-Ovarian Cancer Potential. Megha Verma, et al. Biomedicines. 2025 Aug;13(8). PMC12383476, F1

Differentially expressed proteins of the glycolysis pathway in ovarian cancer and highlight of key differentially regulated genes (GLUT1; overexpressed, PFK; underexpressed, PGI; overexpressed, LDHA; overexpressed)
